Ortholog: bursicon
KEGG ortholog K27889
Symbol: BURS

Genes in model organisms
* Drosophila melanogaster (fruit fly): Burs
